benz(a)anthracene (part 3 of 4)
Mus musculus, Comparative Toxicogenomics Database, MeSH C030935

- [Benzo(a)pyrene co-treated with benz(a)anthracene co-treated with benzo(b)fluoranthene co-treated with chrysene] results in increased expression of KRT15 mRNA (PMID 27858113)
- [Benzo(a)pyrene co-treated with benz(a)anthracene co-treated with benzo(b)fluoranthene co-treated with chrysene] results in decreased expression of KRTAP19-4 mRNA (PMID 27858113)
- [Benzo(a)pyrene co-treated with benz(a)anthracene co-treated with benzo(b)fluoranthene co-treated with chrysene] results in increased expression of LAMA1 mRNA (PMID 27858113)
- [Benzo(a)pyrene co-treated with benz(a)anthracene co-treated with benzo(b)fluoranthene co-treated with chrysene] results in decreased expression of LASP1 mRNA (PMID 27858113)
- [Benzo(a)pyrene co-treated with benz(a)anthracene co-treated with benzo(b)fluoranthene co-treated with chrysene] results in decreased expression of LCORL mRNA (PMID 27858113)
- [Benzo(a)pyrene co-treated with benz(a)anthracene co-treated with benzo(b)fluoranthene co-treated with chrysene] results in increased expression of LEFTY1 mRNA (PMID 27858113)
- [Benzo(a)pyrene co-treated with benz(a)anthracene co-treated with benzo(b)fluoranthene co-treated with chrysene] results in increased expression of LEPR mRNA (PMID 27858113)
- [Benzo(a)pyrene co-treated with benz(a)anthracene co-treated with benzo(b)fluoranthene co-treated with chrysene] results in decreased expression of LHFPL3 mRNA (PMID 27858113)
- [Benzo(a)pyrene co-treated with benz(a)anthracene co-treated with benzo(b)fluoranthene co-treated with chrysene] results in increased expression of LPIN1 mRNA (PMID 27858113)
- [Benzo(a)pyrene co-treated with benz(a)anthracene co-treated with benzo(b)fluoranthene co-treated with chrysene] results in increased expression of LRRC75B mRNA (PMID 27858113)
- [Benzo(a)pyrene co-treated with benz(a)anthracene co-treated with benzo(b)fluoranthene co-treated with chrysene] results in decreased expression of LRRK1 mRNA (PMID 27858113)
- [Benzo(a)pyrene co-treated with benz(a)anthracene co-treated with benzo(b)fluoranthene co-treated with chrysene] results in increased expression of LRTM2 mRNA (PMID 27858113)
- [Benzo(a)pyrene co-treated with benz(a)anthracene co-treated with benzo(b)fluoranthene co-treated with chrysene] results in increased expression of LST1 mRNA (PMID 27858113)
- [Benzo(a)pyrene co-treated with benz(a)anthracene co-treated with benzo(b)fluoranthene co-treated with chrysene] results in increased expression of LTC4S mRNA (PMID 27858113)
- [Benzo(a)pyrene co-treated with benz(a)anthracene co-treated with benzo(b)fluoranthene co-treated with chrysene] results in decreased expression of LUM mRNA (PMID 27858113)
- [Benzo(a)pyrene co-treated with benz(a)anthracene co-treated with benzo(b)fluoranthene co-treated with chrysene] results in increased expression of LY6A mRNA (PMID 27858113)
- [Benzo(a)pyrene co-treated with benz(a)anthracene co-treated with benzo(b)fluoranthene co-treated with chrysene] results in increased expression of LY6G mRNA (PMID 27858113)
- [Benzo(a)pyrene co-treated with benz(a)anthracene co-treated with benzo(b)fluoranthene co-treated with chrysene] results in increased expression of LYVE1 mRNA (PMID 27858113)
- [Benzo(a)pyrene co-treated with benz(a)anthracene co-treated with benzo(b)fluoranthene co-treated with chrysene] results in decreased expression of LZTS3 mRNA (PMID 27858113)
- [Benzo(a)pyrene co-treated with benz(a)anthracene co-treated with benzo(b)fluoranthene co-treated with chrysene] results in decreased expression of MAGI3 mRNA (PMID 27858113)
- [Benzo(a)pyrene co-treated with benz(a)anthracene co-treated with benzo(b)fluoranthene co-treated with chrysene] results in decreased expression of MAGT1 mRNA (PMID 27858113)
- [Benzo(a)pyrene co-treated with benz(a)anthracene co-treated with benzo(b)fluoranthene co-treated with chrysene] results in increased expression of MAOA mRNA (PMID 27858113)
- [Benzo(a)pyrene co-treated with benz(a)anthracene co-treated with benzo(b)fluoranthene co-treated with chrysene] results in increased expression of MAP4K4 mRNA (PMID 27858113)
- [Benzo(a)pyrene co-treated with benz(a)anthracene co-treated with benzo(b)fluoranthene co-treated with chrysene] results in increased expression of MARCO mRNA (PMID 27858113)
- [Benzo(a)pyrene co-treated with benz(a)anthracene co-treated with benzo(b)fluoranthene co-treated with chrysene] results in decreased expression of MARVELD3 mRNA (PMID 27858113)
- [Benzo(a)pyrene co-treated with benz(a)anthracene co-treated with benzo(b)fluoranthene co-treated with chrysene] results in increased expression of MAT1A mRNA (PMID 27858113)
- [Benzo(a)pyrene co-treated with benz(a)anthracene co-treated with benzo(b)fluoranthene co-treated with chrysene] results in increased expression of MBOAT2 mRNA (PMID 27858113)
- [Benzo(a)pyrene co-treated with benz(a)anthracene co-treated with benzo(b)fluoranthene co-treated with chrysene] results in increased expression of MCAM mRNA (PMID 27858113)
- [Benzo(a)pyrene co-treated with benz(a)anthracene co-treated with benzo(b)fluoranthene co-treated with chrysene] results in increased expression of MDM2 mRNA (PMID 27858113)
- [Benzo(a)pyrene co-treated with benz(a)anthracene co-treated with benzo(b)fluoranthene co-treated with chrysene] results in decreased expression of MDM4 mRNA (PMID 27858113)
- [Benzo(a)pyrene co-treated with benz(a)anthracene co-treated with benzo(b)fluoranthene co-treated with chrysene] results in decreased expression of MDN1 mRNA (PMID 27858113)
- [Benzo(a)pyrene co-treated with benz(a)anthracene co-treated with benzo(b)fluoranthene co-treated with chrysene] results in decreased expression of MFAP1B mRNA (PMID 27858113)
- [Benzo(a)pyrene co-treated with benz(a)anthracene co-treated with benzo(b)fluoranthene co-treated with chrysene] results in decreased expression of MFAP2 mRNA (PMID 27858113)
- [Benzo(a)pyrene co-treated with benz(a)anthracene co-treated with benzo(b)fluoranthene co-treated with chrysene] results in increased expression of MFAP4 mRNA (PMID 27858113)
- [Benzo(a)pyrene co-treated with benz(a)anthracene co-treated with benzo(b)fluoranthene co-treated with chrysene] results in decreased expression of MGAT2 mRNA (PMID 27858113)
- [Benzo(a)pyrene co-treated with benz(a)anthracene co-treated with benzo(b)fluoranthene co-treated with chrysene] results in decreased expression of MGLL mRNA (PMID 27858113)
- [Benzo(a)pyrene co-treated with benz(a)anthracene co-treated with benzo(b)fluoranthene co-treated with chrysene] results in increased expression of MGMT mRNA (PMID 27858113)
- [Benzo(a)pyrene co-treated with benz(a)anthracene co-treated with benzo(b)fluoranthene co-treated with chrysene] results in decreased expression of MIDEAS mRNA (PMID 27858113)
- [benz(a)anthracene co-treated with benzo(b)fluoranthene co-treated with Benzo(a)pyrene co-treated with chrysene] results in increased expression of MKI67 protein (PMID 38237855)
- [Benzo(a)pyrene co-treated with benz(a)anthracene co-treated with benzo(b)fluoranthene co-treated with chrysene] results in increased expression of MKI67 mRNA (PMID 27858113)
- [Benzo(a)pyrene co-treated with benz(a)anthracene co-treated with benzo(b)fluoranthene co-treated with chrysene] results in decreased expression of MMP14 mRNA (PMID 27858113)
- [Benzo(a)pyrene co-treated with benz(a)anthracene co-treated with benzo(b)fluoranthene co-treated with chrysene] results in increased expression of MMP8 mRNA (PMID 27858113)
- [Benzo(a)pyrene co-treated with benz(a)anthracene co-treated with benzo(b)fluoranthene co-treated with chrysene] results in increased expression of MMRN2 mRNA (PMID 27858113)
- [Benzo(a)pyrene co-treated with benz(a)anthracene co-treated with benzo(b)fluoranthene co-treated with chrysene] results in decreased expression of MPEG1 mRNA (PMID 27858113)
- [Benzo(a)pyrene co-treated with benz(a)anthracene co-treated with benzo(b)fluoranthene co-treated with chrysene] results in increased expression of MS4A1 mRNA (PMID 27858113)
- [Benzo(a)pyrene co-treated with benz(a)anthracene co-treated with benzo(b)fluoranthene co-treated with chrysene] results in increased expression of MS4A4C mRNA (PMID 27858113)
- [Benzo(a)pyrene co-treated with benz(a)anthracene co-treated with benzo(b)fluoranthene co-treated with chrysene] results in decreased expression of MSLN mRNA (PMID 27858113)
- [Benzo(a)pyrene co-treated with benz(a)anthracene co-treated with benzo(b)fluoranthene co-treated with chrysene] results in increased expression of MSR1 mRNA (PMID 27858113)
- [Benzo(a)pyrene co-treated with benz(a)anthracene co-treated with benzo(b)fluoranthene co-treated with chrysene] results in increased expression of MTHFD1L mRNA (PMID 27858113)
- [Benzo(a)pyrene co-treated with benz(a)anthracene co-treated with benzo(b)fluoranthene co-treated with chrysene] results in increased expression of MTMR10 mRNA (PMID 27858113)
- [Benzo(a)pyrene co-treated with benz(a)anthracene co-treated with benzo(b)fluoranthene co-treated with chrysene] results in decreased expression of MYADM mRNA (PMID 27858113)
- [Benzo(a)pyrene co-treated with benz(a)anthracene co-treated with benzo(b)fluoranthene co-treated with chrysene] results in increased expression of MYO1G mRNA (PMID 27858113)
- [Benzo(a)pyrene co-treated with benz(a)anthracene co-treated with benzo(b)fluoranthene co-treated with chrysene] results in increased expression of NAT8 mRNA (PMID 27858113)
- [Benzo(a)pyrene co-treated with benz(a)anthracene co-treated with benzo(b)fluoranthene co-treated with chrysene] results in increased expression of NCAPH mRNA (PMID 27858113)
- [Benzo(a)pyrene co-treated with benz(a)anthracene co-treated with benzo(b)fluoranthene co-treated with chrysene] results in decreased expression of NCBP2 mRNA (PMID 27858113)
- [Benzo(a)pyrene co-treated with benz(a)anthracene co-treated with benzo(b)fluoranthene co-treated with chrysene] results in decreased expression of NCBP3 mRNA (PMID 27858113)
- [Benzo(a)pyrene co-treated with benz(a)anthracene co-treated with benzo(b)fluoranthene co-treated with chrysene] results in decreased expression of ND4L mRNA (PMID 27858113)
- [Benzo(a)pyrene co-treated with benz(a)anthracene co-treated with benzo(b)fluoranthene co-treated with chrysene] results in decreased expression of ND6 mRNA (PMID 27858113)
- [Benzo(a)pyrene co-treated with benz(a)anthracene co-treated with benzo(b)fluoranthene co-treated with chrysene] results in increased expression of NEU2 mRNA (PMID 27858113)
- [Benzo(a)pyrene co-treated with benz(a)anthracene co-treated with benzo(b)fluoranthene co-treated with chrysene] results in decreased expression of NFATC1 mRNA (PMID 27858113)
- [Benzo(a)pyrene co-treated with benz(a)anthracene co-treated with benzo(b)fluoranthene co-treated with chrysene] results in increased expression of NFE2 mRNA (PMID 27858113)
- [Benzo(a)pyrene co-treated with benz(a)anthracene co-treated with benzo(b)fluoranthene co-treated with chrysene] results in decreased expression of NFIL3 mRNA (PMID 27858113)
- [Benzo(a)pyrene co-treated with benz(a)anthracene co-treated with benzo(b)fluoranthene co-treated with chrysene] results in increased expression of NHLRC2 mRNA (PMID 27858113)
- [Benzo(a)pyrene co-treated with benz(a)anthracene co-treated with benzo(b)fluoranthene co-treated with chrysene] results in decreased expression of NKTR mRNA (PMID 27858113)
- [Benzo(a)pyrene co-treated with benz(a)anthracene co-treated with benzo(b)fluoranthene co-treated with chrysene] results in decreased expression of NOTCH1 mRNA (PMID 27858113)
- [Benzo(a)pyrene co-treated with benz(a)anthracene co-treated with benzo(b)fluoranthene co-treated with chrysene] results in decreased expression of NPHP1 mRNA (PMID 27858113)
- [Benzo(a)pyrene co-treated with benz(a)anthracene co-treated with benzo(b)fluoranthene co-treated with chrysene] results in increased expression of NPR3 mRNA (PMID 27858113)
- [Benzo(a)pyrene co-treated with benz(a)anthracene co-treated with benzo(b)fluoranthene co-treated with chrysene] results in increased expression of NPY1R mRNA (PMID 27858113)
- [Benzo(a)pyrene co-treated with benz(a)anthracene co-treated with benzo(b)fluoranthene co-treated with chrysene] results in increased expression of NR1D1 mRNA (PMID 27858113)
- [Benzo(a)pyrene co-treated with benz(a)anthracene co-treated with benzo(b)fluoranthene co-treated with chrysene] results in increased expression of NR1D2 mRNA (PMID 27858113)
- [Benzo(a)pyrene co-treated with benz(a)anthracene co-treated with benzo(b)fluoranthene co-treated with chrysene] results in decreased expression of NRCAM mRNA (PMID 27858113)
- [Benzo(a)pyrene co-treated with benz(a)anthracene co-treated with benzo(b)fluoranthene co-treated with chrysene] results in decreased expression of NSD1 mRNA (PMID 27858113)
- [Benzo(a)pyrene co-treated with benz(a)anthracene co-treated with benzo(b)fluoranthene co-treated with chrysene] results in increased expression of NT5DC2 mRNA (PMID 27858113)
- [Benzo(a)pyrene co-treated with benz(a)anthracene co-treated with benzo(b)fluoranthene co-treated with chrysene] results in decreased expression of NTN1 mRNA (PMID 27858113)
- [Benzo(a)pyrene co-treated with benz(a)anthracene co-treated with benzo(b)fluoranthene co-treated with chrysene] results in decreased expression of NUFIP2 mRNA (PMID 27858113)
- [Benzo(a)pyrene co-treated with benz(a)anthracene co-treated with benzo(b)fluoranthene co-treated with chrysene] results in decreased expression of NXPH3 mRNA (PMID 27858113)
- [Benzo(a)pyrene co-treated with benz(a)anthracene co-treated with benzo(b)fluoranthene co-treated with chrysene] results in decreased expression of OGA mRNA (PMID 27858113)
- [Benzo(a)pyrene co-treated with benz(a)anthracene co-treated with benzo(b)fluoranthene co-treated with chrysene] results in decreased expression of OR13L2 mRNA (PMID 27858113)
- [Benzo(a)pyrene co-treated with benz(a)anthracene co-treated with benzo(b)fluoranthene co-treated with chrysene] results in decreased expression of OR55B4 mRNA (PMID 27858113)
- [Benzo(a)pyrene co-treated with benz(a)anthracene co-treated with benzo(b)fluoranthene co-treated with chrysene] results in increased expression of ORM3 mRNA (PMID 27858113)
- [Benzo(a)pyrene co-treated with benz(a)anthracene co-treated with benzo(b)fluoranthene co-treated with chrysene] results in increased expression of P2RX7 mRNA (PMID 27858113)
- [Benzo(a)pyrene co-treated with benz(a)anthracene co-treated with benzo(b)fluoranthene co-treated with chrysene] results in decreased expression of PA2G4 mRNA (PMID 27858113)
- [Benzo(a)pyrene co-treated with benz(a)anthracene co-treated with benzo(b)fluoranthene co-treated with chrysene] results in decreased expression of PABPN1L mRNA (PMID 27858113)
- [Benzo(a)pyrene co-treated with benz(a)anthracene co-treated with benzo(b)fluoranthene co-treated with chrysene] results in increased expression of PALMD mRNA (PMID 27858113)
- [Benzo(a)pyrene co-treated with benz(a)anthracene co-treated with benzo(b)fluoranthene co-treated with chrysene] results in decreased expression of PAPOLA mRNA (PMID 27858113)
- [Benzo(a)pyrene co-treated with benz(a)anthracene co-treated with benzo(b)fluoranthene co-treated with chrysene] results in decreased expression of PARM1 mRNA (PMID 27858113)
- [Benzo(a)pyrene co-treated with benz(a)anthracene co-treated with benzo(b)fluoranthene co-treated with chrysene] results in increased expression of PBK mRNA (PMID 27858113)
- [Benzo(a)pyrene co-treated with benz(a)anthracene co-treated with benzo(b)fluoranthene co-treated with chrysene] results in decreased expression of PBX1 mRNA (PMID 27858113)
- [Benzo(a)pyrene co-treated with benz(a)anthracene co-treated with benzo(b)fluoranthene co-treated with chrysene] results in increased expression of PCDH17 mRNA (PMID 27858113)
- [Benzo(a)pyrene co-treated with benz(a)anthracene co-treated with benzo(b)fluoranthene co-treated with chrysene] results in decreased expression of PCDHAC2 mRNA (PMID 27858113)
- [Benzo(a)pyrene co-treated with benz(a)anthracene co-treated with benzo(b)fluoranthene co-treated with chrysene] results in decreased expression of PCDHGA9 mRNA (PMID 27858113)
- [Benzo(a)pyrene co-treated with benz(a)anthracene co-treated with benzo(b)fluoranthene co-treated with chrysene] results in increased expression of PDE4A mRNA (PMID 27858113)
- [Benzo(a)pyrene co-treated with benz(a)anthracene co-treated with benzo(b)fluoranthene co-treated with chrysene] results in decreased expression of PEBP1 mRNA (PMID 27858113)
- [Benzo(a)pyrene co-treated with benz(a)anthracene co-treated with benzo(b)fluoranthene co-treated with chrysene] results in increased expression of PECAM1 mRNA (PMID 27858113)
- [Benzo(a)pyrene co-treated with benz(a)anthracene co-treated with benzo(b)fluoranthene co-treated with chrysene] results in increased expression of PER1 mRNA (PMID 27858113)
- [Benzo(a)pyrene co-treated with benz(a)anthracene co-treated with benzo(b)fluoranthene co-treated with chrysene] results in increased expression of PER2 mRNA (PMID 27858113)
- [Benzo(a)pyrene co-treated with benz(a)anthracene co-treated with benzo(b)fluoranthene co-treated with chrysene] results in increased expression of PER3 mRNA (PMID 27858113)
- [Benzo(a)pyrene co-treated with benz(a)anthracene co-treated with benzo(b)fluoranthene co-treated with chrysene] results in increased expression of PFKFB3 mRNA (PMID 27858113)
- [Benzo(a)pyrene co-treated with benz(a)anthracene co-treated with benzo(b)fluoranthene co-treated with chrysene] results in decreased expression of PGAP2 mRNA (PMID 27858113)
- [Benzo(a)pyrene co-treated with benz(a)anthracene co-treated with benzo(b)fluoranthene co-treated with chrysene] results in increased expression of PHF19 mRNA (PMID 27858113)
- [Benzo(a)pyrene co-treated with benz(a)anthracene co-treated with benzo(b)fluoranthene co-treated with chrysene] results in decreased expression of PHF21A mRNA (PMID 27858113)
- [Benzo(a)pyrene co-treated with benz(a)anthracene co-treated with benzo(b)fluoranthene co-treated with chrysene] results in increased expression of PHLDA3 mRNA (PMID 27858113)
- [Benzo(a)pyrene co-treated with benz(a)anthracene co-treated with benzo(b)fluoranthene co-treated with chrysene] results in increased expression of PHLPP1 mRNA (PMID 27858113)
- [Benzo(a)pyrene co-treated with benz(a)anthracene co-treated with benzo(b)fluoranthene co-treated with chrysene] results in decreased expression of PIGR mRNA (PMID 27858113)
- [Benzo(a)pyrene co-treated with benz(a)anthracene co-treated with benzo(b)fluoranthene co-treated with chrysene] results in decreased expression of PIM1 mRNA (PMID 27858113)
- [Benzo(a)pyrene co-treated with benz(a)anthracene co-treated with benzo(b)fluoranthene co-treated with chrysene] results in increased expression of PIMREG mRNA (PMID 27858113)
- [Benzo(a)pyrene co-treated with benz(a)anthracene co-treated with benzo(b)fluoranthene co-treated with chrysene] results in decreased expression of PINX1 mRNA (PMID 27858113)
- [Benzo(a)pyrene co-treated with benz(a)anthracene co-treated with benzo(b)fluoranthene co-treated with chrysene] results in increased expression of PIP4P1 mRNA (PMID 27858113)
- [Benzo(a)pyrene co-treated with benz(a)anthracene co-treated with benzo(b)fluoranthene co-treated with chrysene] results in increased expression of PKIG mRNA (PMID 27858113)
- [Benzo(a)pyrene co-treated with benz(a)anthracene co-treated with benzo(b)fluoranthene co-treated with chrysene] results in increased expression of PKN3 mRNA (PMID 27858113)
- [Benzo(a)pyrene co-treated with benz(a)anthracene co-treated with benzo(b)fluoranthene co-treated with chrysene] results in increased expression of PLAC8 mRNA (PMID 27858113)
- [Benzo(a)pyrene co-treated with benz(a)anthracene co-treated with benzo(b)fluoranthene co-treated with chrysene] results in decreased expression of PLAT mRNA (PMID 27858113)
- [Benzo(a)pyrene co-treated with benz(a)anthracene co-treated with benzo(b)fluoranthene co-treated with chrysene] results in increased expression of PLCB1 mRNA (PMID 27858113)
- [Benzo(a)pyrene co-treated with benz(a)anthracene co-treated with benzo(b)fluoranthene co-treated with chrysene] results in increased expression of PLCD4 mRNA (PMID 27858113)
- [Benzo(a)pyrene co-treated with benz(a)anthracene co-treated with benzo(b)fluoranthene co-treated with chrysene] results in increased expression of PLK2 mRNA (PMID 27858113)
- [Benzo(a)pyrene co-treated with benz(a)anthracene co-treated with benzo(b)fluoranthene co-treated with chrysene] results in increased expression of PLK5 mRNA (PMID 27858113)
- [Benzo(a)pyrene co-treated with benz(a)anthracene co-treated with benzo(b)fluoranthene co-treated with chrysene] results in increased expression of PLSCR2 mRNA (PMID 27858113)
- [Benzo(a)pyrene co-treated with benz(a)anthracene co-treated with benzo(b)fluoranthene co-treated with chrysene] results in increased expression of PMAIP1 mRNA (PMID 27858113)
- [Benzo(a)pyrene co-treated with benz(a)anthracene co-treated with benzo(b)fluoranthene co-treated with chrysene] results in decreased expression of PMP22 mRNA (PMID 27858113)
- [Benzo(a)pyrene co-treated with benz(a)anthracene co-treated with benzo(b)fluoranthene co-treated with chrysene] results in decreased expression of PNMA2 mRNA (PMID 27858113)
- [Benzo(a)pyrene co-treated with benz(a)anthracene co-treated with benzo(b)fluoranthene co-treated with chrysene] results in increased expression of POLK mRNA (PMID 27858113)
- [Benzo(a)pyrene co-treated with benz(a)anthracene co-treated with benzo(b)fluoranthene co-treated with chrysene] results in decreased expression of PON2 mRNA (PMID 27858113)
- [Benzo(a)pyrene co-treated with benz(a)anthracene co-treated with benzo(b)fluoranthene co-treated with chrysene] results in increased expression of POU2AF1 mRNA (PMID 27858113)
- [Benzo(a)pyrene co-treated with benz(a)anthracene co-treated with benzo(b)fluoranthene co-treated with chrysene] results in increased expression of PPAP2A mRNA (PMID 27858113)
- [Benzo(a)pyrene co-treated with benz(a)anthracene co-treated with benzo(b)fluoranthene co-treated with chrysene] results in decreased expression of PPIG mRNA (PMID 27858113)
- [Benzo(a)pyrene co-treated with benz(a)anthracene co-treated with benzo(b)fluoranthene co-treated with chrysene] results in increased expression of PRKAG3 mRNA (PMID 27858113)
- [Benzo(a)pyrene co-treated with benz(a)anthracene co-treated with benzo(b)fluoranthene co-treated with chrysene] results in decreased expression of PRKCE mRNA (PMID 27858113)
- [Benzo(a)pyrene co-treated with benz(a)anthracene co-treated with benzo(b)fluoranthene co-treated with chrysene] results in decreased expression of PROSER2 mRNA (PMID 27858113)
- [Benzo(a)pyrene co-treated with benz(a)anthracene co-treated with benzo(b)fluoranthene co-treated with chrysene] results in decreased expression of PRPF38B mRNA (PMID 27858113)
- [Benzo(a)pyrene co-treated with benz(a)anthracene co-treated with benzo(b)fluoranthene co-treated with chrysene] results in decreased expression of PRPF4B mRNA (PMID 27858113)
- [Benzo(a)pyrene co-treated with benz(a)anthracene co-treated with benzo(b)fluoranthene co-treated with chrysene] results in increased expression of PRR7 mRNA (PMID 27858113)
- [Benzo(a)pyrene co-treated with benz(a)anthracene co-treated with benzo(b)fluoranthene co-treated with chrysene] results in increased expression of PRRG3 mRNA (PMID 27858113)
- [Benzo(a)pyrene co-treated with benz(a)anthracene co-treated with benzo(b)fluoranthene co-treated with chrysene] results in increased expression of PRSS12 mRNA (PMID 27858113)
- [Benzo(a)pyrene co-treated with benz(a)anthracene co-treated with benzo(b)fluoranthene co-treated with chrysene] results in increased expression of PRSS23 mRNA (PMID 27858113)
- [Benzo(a)pyrene co-treated with benz(a)anthracene co-treated with benzo(b)fluoranthene co-treated with chrysene] results in increased expression of PSRC1 mRNA (PMID 27858113)
- [Benzo(a)pyrene co-treated with benz(a)anthracene co-treated with benzo(b)fluoranthene co-treated with chrysene] results in decreased expression of PTBP1 mRNA (PMID 27858113)
- [Benzo(a)pyrene co-treated with benz(a)anthracene co-treated with benzo(b)fluoranthene co-treated with chrysene] results in decreased expression of PTMA mRNA (PMID 27858113)
- [Benzo(a)pyrene co-treated with benz(a)anthracene co-treated with benzo(b)fluoranthene co-treated with chrysene] results in decreased expression of PTPRB mRNA (PMID 27858113)
- [Benzo(a)pyrene co-treated with benz(a)anthracene co-treated with benzo(b)fluoranthene co-treated with chrysene] results in increased expression of PTPRG mRNA (PMID 27858113)
- [Benzo(a)pyrene co-treated with benz(a)anthracene co-treated with benzo(b)fluoranthene co-treated with chrysene] results in decreased expression of PVRL1 mRNA (PMID 27858113)
- [Benzo(a)pyrene co-treated with benz(a)anthracene co-treated with benzo(b)fluoranthene co-treated with chrysene] results in increased expression of PWWP4B mRNA (PMID 27858113)
- [Benzo(a)pyrene co-treated with benz(a)anthracene co-treated with benzo(b)fluoranthene co-treated with chrysene] results in decreased expression of RAB11FIP1 mRNA (PMID 27858113)
- [Benzo(a)pyrene co-treated with benz(a)anthracene co-treated with benzo(b)fluoranthene co-treated with chrysene] results in increased expression of RAD51 mRNA (PMID 27858113)
- [Benzo(a)pyrene co-treated with benz(a)anthracene co-treated with benzo(b)fluoranthene co-treated with chrysene] results in increased expression of RAI2 mRNA (PMID 27858113)
- [Benzo(a)pyrene co-treated with benz(a)anthracene co-treated with benzo(b)fluoranthene co-treated with chrysene] results in increased expression of RAMP3 mRNA (PMID 27858113)
- [Benzo(a)pyrene co-treated with benz(a)anthracene co-treated with benzo(b)fluoranthene co-treated with chrysene] results in increased expression of RASD2 mRNA (PMID 27858113)
- [Benzo(a)pyrene co-treated with benz(a)anthracene co-treated with benzo(b)fluoranthene co-treated with chrysene] results in increased expression of RASGEF1C mRNA (PMID 27858113)
- [Benzo(a)pyrene co-treated with benz(a)anthracene co-treated with benzo(b)fluoranthene co-treated with chrysene] results in increased expression of RASGRP3 mRNA (PMID 27858113)
- [Benzo(a)pyrene co-treated with benz(a)anthracene co-treated with benzo(b)fluoranthene co-treated with chrysene] results in decreased expression of RASL11A mRNA (PMID 27858113)
- [Benzo(a)pyrene co-treated with benz(a)anthracene co-treated with benzo(b)fluoranthene co-treated with chrysene] results in increased expression of RBP1 mRNA (PMID 27858113)
- [Benzo(a)pyrene co-treated with benz(a)anthracene co-treated with benzo(b)fluoranthene co-treated with chrysene] results in increased expression of REEP1 mRNA (PMID 27858113)
- [Benzo(a)pyrene co-treated with benz(a)anthracene co-treated with benzo(b)fluoranthene co-treated with chrysene] results in increased expression of REEP2 mRNA (PMID 27858113)
- [Benzo(a)pyrene co-treated with benz(a)anthracene co-treated with benzo(b)fluoranthene co-treated with chrysene] results in increased expression of REV1 mRNA (PMID 27858113)
- [Benzo(a)pyrene co-treated with benz(a)anthracene co-treated with benzo(b)fluoranthene co-treated with chrysene] results in increased expression of RGS12 mRNA (PMID 27858113)
- [Benzo(a)pyrene co-treated with benz(a)anthracene co-treated with benzo(b)fluoranthene co-treated with chrysene] results in decreased expression of RGS7BP mRNA (PMID 27858113)
- [Benzo(a)pyrene co-treated with benz(a)anthracene co-treated with benzo(b)fluoranthene co-treated with chrysene] results in increased expression of RHOB mRNA (PMID 27858113)
- [Benzo(a)pyrene co-treated with benz(a)anthracene co-treated with benzo(b)fluoranthene co-treated with chrysene] results in decreased expression of RHOX8 mRNA (PMID 27858113)
- [Benzo(a)pyrene co-treated with benz(a)anthracene co-treated with benzo(b)fluoranthene co-treated with chrysene] results in increased expression of RIPPLY3 mRNA (PMID 27858113)
- [Benzo(a)pyrene co-treated with benz(a)anthracene co-treated with benzo(b)fluoranthene co-treated with chrysene] results in decreased expression of RMRP mRNA (PMID 27858113)
- [Benzo(a)pyrene co-treated with benz(a)anthracene co-treated with benzo(b)fluoranthene co-treated with chrysene] results in decreased expression of RN4.5S mRNA (PMID 27858113)
- [Benzo(a)pyrene co-treated with benz(a)anthracene co-treated with benzo(b)fluoranthene co-treated with chrysene] results in decreased expression of RNASE10 mRNA (PMID 27858113)
- [Benzo(a)pyrene co-treated with benz(a)anthracene co-treated with benzo(b)fluoranthene co-treated with chrysene] results in increased expression of RNASEH2B mRNA (PMID 27858113)
